MNXR190926: D Lysine2 oxoglutarate aminotransferase

Reaction: D-Lysine + 2-oxoglutarate = D-glutamate + 6-amino-2-oxohexanoate
Not balanced or not checked.

The same reaction in each source database:
- BiGG DLYSOXGAT (D Lysine2 oxoglutarate aminotransferase): D-Glutamate + 6-Amino-2-oxohexanoate = 2-Oxoglutarate + D-Lysine
